# probable FAD-dependent monooxygenase (PA5221); also called visC

Organism: Pseudomonas aeruginosa PAO1
Location: Cytoplasmic Membrane
General function: oxidation-reduction process, metabolic process, ubiquinone biosynthetic process
Specific function: oxidoreductase activity, acting on paired donors, with incorporation or reduction of molecular oxygen, NAD(P)H as one donor, and incorporation of one atom of oxygen, flavin adenine dinucleotide binding, oxidoreductase activity

## Gene Ontology
Function: oxidoreductase activity, acting on paired donors, with incorporation or reduction of molecular oxygen, NAD(P)H as one donor, and incorporation of one atom of oxygen; flavin adenine dinucleotide binding; oxidoreductase activity
Process: oxidation-reduction process; metabolic process; ubiquinone biosynthetic process